MNXR202781: reaction in the MetaNetX namespace

Reaction: UDP + cholesteryl 3-beta-D-galactoside + H(+) = UDP-alpha-D-galactose + cholesterol
Mass and charge balanced.
Compounds:
- UDP (MNXM1102128; chebi:58223), C9H11N2O12P2, charge -3, SMILES O=C1C=CN([C@@H]2O[C@H](COP(=O)([O-])OP(=O)([O-])[O-])[C@@H](O)[C@H]2O)C(=O)N1
- cholesteryl 3-beta-D-galactoside (MNXM1131786; chebi:189066), C33H56O6, charge 0, SMILES CC(C)CCC[C@@H](C)[C@H]1CC[C@H]2[C@@H]3CC=C4C[C@@H](O[C@@H]5O[C@H](CO)[C@H](O)[C@H](O)[C@H]5O)CC[C@]4(C)[C@H]3CC[C@]12C
- H(+) (MNXM1; mnx:PROTON), H, charge 1, SMILES [H+]
- UDP-alpha-D-galactose (MNXM1104754; chebi:66914), C15H22N2O17P2, charge -2, SMILES O=C1C=CN([C@@H]2O[C@H](COP(=O)([O-])OP(=O)([O-])O[C@H]3O[C@H](CO)[C@H](O)[C@H](O)[C@H]3O)[C@@H](O)[C@H]2O)C(=O)N1
- cholesterol (MNXM726122; chebi:16113), C27H46O, charge 0, SMILES CC(C)CCC[C@@H](C)[C@H]1CC[C@H]2[C@@H]3CC=C4C[C@@H](O)CC[C@]4(C)[C@H]3CC[C@]12C

The same reaction in each source database:
- Rhea 77955: cholesterol + UDP-alpha-D-galactose = cholesteryl 3-beta-D-galactoside + UDP + H(+)
